Phenylthiourea
Homo sapiens, Comparative Toxicogenomics Database, MeSH D010670

Phenylthiourea results in increased expression of protein:
- CASP9, PPARA, RELA (PMID 16447258)

Phenylthiourea analog results in decreased activity of protein:
- CA1, CA2 (PMID 30291660)

Phenylthiourea results in decreased expression of protein:
- FOS (PMID 18003792)

Phenylthiourea affects the activity of:
- TAS2R38 (PMID 22384968)

Phenylthiourea results in increased activity of protein:
- TAS2R38 (PMID 21629661)

Interactions in context:
- FMO3 protein results in increased susceptibility to Phenylthiourea (PMID 12093470)
- 4-((diethylamino)sulfonyl)benzoic acid inhibits the reaction [Phenylthiourea results in increased activity of TAS2R38 protein] (PMID 21629661)
- Probenecid inhibits the reaction [Phenylthiourea results in increased activity of TAS2R38 protein] (PMID 21629661)
- TAS2R38 gene polymorphism affects the susceptibility to Phenylthiourea (PMID 17684414)

Effects on cell and tissue processes:
- [Phenylthiourea affects the activity of TAS2R38] which results in increased detection of chemical stimulus involved in sensory perception of bitter taste, in Taste Buds (PMID 22384968)
- Phenylthiourea results in increased detection of chemical stimulus involved in sensory perception of bitter taste, in Taste Buds (PMID 22384968)
- 4-((diethylamino)sulfonyl)benzoic acid inhibits the reaction [[Phenylthiourea results in increased activity of TAS2R38 protein] which results in increased positive regulation of cytosolic calcium ion concentration], in HEK293 Cells (PMID 21629661)
- [Phenylthiourea results in increased activity of TAS2R38 protein] which results in increased positive regulation of cytosolic calcium ion concentration, in HEK293 Cells (PMID 21629661)
- Probenecid inhibits the reaction [[Phenylthiourea results in increased activity of TAS2R38 protein] which results in increased positive regulation of cytosolic calcium ion concentration], in HEK293 Cells (PMID 21629661)
